hsa-miR-6793-5p
Homo sapiens, miRTarBase

Content: experimentally tested microRNA to target interactions; genes are those of the organism named

Weak evidence from HITS-CLIP, PMID 19536157 (1):
- LOXL2 (lysyl oxidase like 2)

Weak evidence from HITS-CLIP, PMID 23313552 (1):
ATXN2

Weak evidence from HITS-CLIP, PMID 23824327 (3):
- SLC22A6 (solute carrier family 22 member 6)
- NAV2 (neuron navigator 2)
- SYNGAP1 (synaptic Ras GTPase activating protein 1)

Weak evidence from HITS-CLIP, PMID 24906430 (1):
RAB7A

Weak evidence from HITS-CLIP, PMID 27418678 (2):
ANO8, ISY1

Weak evidence from PAR-CLIP, PMID 20371350 (3):
INSIG1 SKI SOX5

Weak evidence from PAR-CLIP, PMID 21572407 (3):
- SMCR8 (SMCR8-C9orf72 complex subunit)
- KYAT3 (kynurenine aminotransferase 3)
- C19orf47 (chromosome 19 open reading frame 47)

Weak evidence from PAR-CLIP, PMID 22012620 (1):
GPR82

Weak evidence from PAR-CLIP, PMID 23446348 (4):
- H2BC26 (H2B clustered histone 26)
- H3C10 (H3 clustered histone 10)
- CHAF1B (chromatin assembly factor 1 subunit B)
- VEGFA (vascular endothelial growth factor A)

Weak evidence from PAR-CLIP, PMID 23592263 (18):
SETD5, RDH10, PPP6R1, SYT2, H3C14, NEK7, SETD1B, MEIS3P1, AGO2, PLIN3, ZFP36, TENT4A, H3C15, IFITM1, PITPNM3, UBE2Q1, RSRC2, FLVCR1

Weak evidence from PAR-CLIP, PMID 24398324 (1):
KMT2D

Weak evidence from PAR-CLIP, PMID 26701625 (10):
CAPNS1, HDGF, MIDN, MPP2, ONECUT3, PEA15, SIAH2, VASP, VPS26B, ZBTB46

Weak evidence from PAR-CLIP, PMID 27292025 (1):
REEP4
